RHEA:45240: Delta(3,5)-Delta(2,4)-dienoyl-CoA isomerase

Enzyme classification: EC 5.3.3.21, Delta(3,5)-Delta(2,4)-dienoyl-CoA isomerase
Equation: a (3E,5Z)-dienoyl-CoA = a (2E,4E)-(5,6-saturated)-dienoyl-CoA
Left side:
- a (3E,5Z)-dienoyl-CoA [(3E,5Z)-dienoyl-CoA(4−)]: CHEBI:85110; formula C27H37N7O17P3SR, charge -4; SMILES */C=C\C=C\CC(=O)SCCNC(=O)CCNC(=O)[C@H](O)C(C)(C)COP(=O)([O-])OP(=O)([O-])OC[C@H]1O[C@@H](n2cnc3c(N)ncnc32)[C@H](O)[C@@H]1OP(=O)([O-])[O-]
Right side:
- a (2E,4E)-(5,6-saturated)-dienoyl-CoA [6-saturated-trans,trans-2,4-dienoyl-CoA(4−)]: CHEBI:85111; formula C27H37N7O17P3SR, charge -4; SMILES *C/C=C/C=C/C(=O)SCCNC(=O)CCNC(=O)[C@H](O)C(C)(C)COP(=O)([O-])OP(=O)([O-])OC[C@H]1O[C@@H](n2cnc3c(N)ncnc32)[C@H](O)[C@@H]1OP(=O)([O-])[O-]
Reaction SMILES (left to right): */C=C\C=C\CC(=O)SCCNC(=O)CCNC(=O)[C@H](O)C(C)(C)COP(=O)([O-])OP(=O)([O-])OC[C@H]1O[C@@H](N2C=NC3=C2N=CN=C3N)[C@H](O)[C@@H]1OP(=O)([O-])[O-]>>*C/C=C/C=C/C(=O)SCCNC(=O)CCNC(=O)[C@H](O)C(C)(C)COP(=O)([O-])OP(=O)([O-])OC[C@H]1O[C@@H](N2C=NC3=C2N=CN=C3N)[C@H](O)[C@@H]1OP(=O)([O-])[O-]
Status: approved, chemically balanced.
Gene Ontology function: GO:0051750 delta(3,5)-delta(2,4)-dienoyl-CoA isomerase activity
Cross-references: MetaCyc RXN-12520
General form of 6 reaction(s):
- (3E,5Z,8Z,11Z,14Z)-eicosapentaenoyl-CoA = (2E,4E,8Z,11Z,14Z)-eicosapentaenoyl-CoA (RHEA:45224)
- (3E,5Z)-octadienoyl-CoA = (2E,4E)-octadienoyl-CoA (RHEA:45244)
- (2E,4E)-tetradecadienoyl-CoA = (3E,5Z)-tetradecadienoyl-CoA (RHEA:47468)
- (3E,5Z,8Z)-tetradecatrienoyl-CoA = (2E,4E,8Z)-tetradecatrienoyl-CoA (RHEA:84515)
- (3E,5Z,8Z,11Z)-tetradecatetraenoyl-CoA = (2E,4E,8Z,11Z)-tetradecatetraenoyl-CoA (RHEA:84543)
- (3E,5Z,8Z,11Z,14Z,17Z)-eicosahexaenoyl-CoA = (2E,4E,8Z,11Z,14Z,17Z)-eicosahexaenoyl-CoA (RHEA:84779)

Enzymes curated in Swiss-Prot (7 proteins, 7 organisms):
- Arabidopsis thaliana (Mouse-ear cress): DCI1, Delta(3,5)-Delta(2,4)-dienoyl-CoA isomerase, peroxisomal (Q9FHR8; experimental; PMID:16040662)
- Rattus norvegicus (Rat): Ech1, Delta(3,5)-Delta(2,4)-dienoyl-CoA isomerase, mitochondrial (Q62651; physiological direction left-to-right; experimental; PMID:11278886, PMID:9417087)
- Saccharomyces cerevisiae (strain ATCC 204508 / S288c) (Baker's yeast): DCI1, Delta(3,5)-Delta(2,4)-dienoyl-CoA isomerase (Q08558; physiological direction left-to-right; experimental; PMID:10455114)
- Homo sapiens (Human): ECH1, Delta(3,5)-Delta(2,4)-dienoyl-CoA isomerase, mitochondrial (Q13011; physiological direction left-to-right; curator inference; PMID:26474213)
- Mus musculus (Mouse): Ech1, Delta(3,5)-Delta(2,4)-dienoyl-CoA isomerase, mitochondrial (O35459; physiological direction left-to-right; by similarity)
- Pongo abelii (Sumatran orangutan) (Pongo pygmaeus abelii): ECH1, Delta(3,5)-Delta(2,4)-dienoyl-CoA isomerase, mitochondrial (Q5RFG0; physiological direction left-to-right; by similarity)
- Pyricularia oryzae (strain 70-15 / ATCC MYA-4617 / FGSC 8958) (Rice blast fungus) (Magnaporthe oryzae): DCI1, Delta(3,5)-Delta(2,4)-dienoyl-CoA isomerase (G4NCP4; physiological direction left-to-right; by similarity)

Literature: PMID:9417087, PMID:11278886
